Organism: Paenibacillus sp. JDR-2
Source: RegPrecise 3
Regulator type: RNA regulatory element
Size: 1 genes in 1 operons
Method: comparative genomics reconstruction; positions are relative to the first gene's start codon

Regulated operons:
- serS2. Element: TTAGGCCGATGAAGA... at -217 (score 54.5). Genes: serS2 (Pjdr2_6148): Seryl-tRNA synthetase (EC 6.1.1.11).

Regulon: T-box(Ser) regulon
Biological process: Amino acid metabolism
Effector: Ser-tRNA
Regulator family: RF00230
Regulog: T-box(Ser) - Bacillales
